Oligosaccharide-PP-Dol (cpd12494) in ModelSEED biochemistry

formula C41H69N2O17P2R, charge -2, mass 924.0

Synonyms: Dolichyl diphosphooligosaccharide; Oligosaccharide-diphosphodolichol

KEGG C04213

Formed in:
- CPD-166 + CPD-5170 <=> Oligosaccharide-PP-Dol + DOLICHOLP (rxn30857)
Consumed in:
- Protein asparagine + Oligosaccharide-PP-Dol <=> Dolichyl diphosphate + Glycoprotein with the oligosaccharide chain attached by N-glycosyl linkage to protein L-asparagine (rxn06620, EC 2.4.1.119, 2.4.99.18)
- H2O + Oligosaccharide-PP-Dol <=> H+ + Dolichyl phosphate + Oligosaccharide phosphate (rxn06632, EC 3.6.1.44)